Text mining of the figure suggests these Homo sapiens genes: SPRING1, TRIM9, PTEN, F2, MICE, EIF4A3, FALEC

Caption: Babesia microti transmission cycle in natural populations of Peromyscus leucopus and Ixodes scapularis based on laboratory experiments and field data. Horizontal initial infection of a female host may occur in spring when nymphs are present, at the same time these females may become pregnant. Litters (F1 generation) are produced in late spring or early summer and 73.9% of these offspring would be infected with B. microti through vertical transmission. In mid–late summer, I. scapularis larvae feed on infected F1 generation mice and 61.4% of these larvae would acquire B. microti through horizontal transmission. Of the larval cohort, 39.0% of them survive and molt into the nymph life stage with 57.6% of them maintaining infection transstadially. These nymphs overwinter and emerge to infect new hosts and reinfect previous year hosts the following spring/summer (April–August). In the fall, originally infected female mice and infected F1 offspring could both have litters (second F1 and F2 generations, respectively); of these offspring 55.6% and 38.2%, respectively, could be infected via vertical transmission. Chronic infection persisted on average for 9 months, therefore originally infected female mice along with F2 generation mice could produce fall litters with some infected offspring, resulting in infected individuals in the spring before nymphs are abundant in the environment. Infected nymphs may initially infect or reinfect mice in the spring contributing to a new generation of highly infected individuals. This scenario does not take into account biotic and abiotic variations that may affect host mortality, reproduction, or multiple infection events that are likely to occur in a natural system. Red individuals represent infection, black individuals denote an uninfected individual, and natural-colored individuals depict initially infected individuals.
Paper: Vertical Transmission: A Vector-Independent Transmission Pathway of Babesia microti in the Natural Reservoir Host Peromyscus leucopus. Danielle M Tufts, et al. J Infect Dis. 2021 May 15;223(10):1787-1795. PMC8161636, F6
Pathway figure: Vertical Transmission: A Vector-Independent Transmission Pathway of Babesia microti in the Natural Reservoir Host Peromyscus leucopus
